Yersinia YopH to TCR-NFAT signaling pathway
KEGG network element N01107, Homo sapiens
Type: Pathogen

Definition:
YopH -| LCK

Steps:
1) YopH (yopH) inhibits LCK.

Perturbants:
K23474 (YopH)  yopH; tyrosine-protein phosphatase YopH

Genes:
LCK; LCK proto-oncogene, Src family tyrosine kinase (GeneID 3932)

Network maps:
TCR/BCR signaling (nt06537)
Yersinia (nt06183)

Pathways:
Yersinia infection (hsa05135)

Diseases:
Plague (H00297)
Yersiniosis (H00298)

References:
Alonso A et al. Lck dephosphorylation at Tyr-394 and inhibition of T cell antigen receptor signaling by Yersinia phosphatase YopH. J Biol Chem 279:4922-8 (2004) doi:10.1074/jbc.M308978200
de la Puerta ML et al. Characterization of new substrates targeted by Yersinia tyrosine phosphatase YopH. PLoS One 4:e4431 (2009) doi:10.1371/journal.pone.0004431
